iAM_Pc455: Vitamin B6 metabolism
Organism: Plasmodium cynomolgi strain B
3 reactions and 2 genes.
The model file names no subsystems; reactions are grouped by the subsystem or pathway that their identifiers have in BiGG, VMH, KEGG or MetaCyc, so a group may be only a fragment of its pathway.

- H2O + O2 + Pyridoxamine <-> Hydrogen peroxide + Ammonium + Pyridoxal in the cytosol. Pyridoxamine:oxygen oxidoreductase (deaminating) (EC 1.4.3.5), no gene assigned. Rhea 30776, 30775; KEGG R01710; MetaNetX MNXR103367.
- H2O + O2 + Pyridoxal <-> 4-Pyridoxate + Hydrogen peroxide in the cytosol. Pyridoxal dehydrogenase (EC 1.2.3.8), encoded by PCYB_111600 or PCYB_134770. MetaNetX MNXR103360.
- H+ + Nicotinamide adenine dinucleotide phosphate - reduced + Pyridoxal <-> Nicotinamide adenine dinucleotide phosphate + Pyridoxine in the cytosol. Pyridoxine:NADP+ 4-oxidoreductase (EC 1.1.1.65), no gene assigned. Rhea 16132, 16129; KEGG R01708; MetaNetX MNXR103366.

Genes: PCYB_111600, PCYB_134770